CP 47497
Homo sapiens, Comparative Toxicogenomics Database, MeSH C036088

Effects on cell and tissue processes:
- CP 47497 results in decreased cell population proliferation, in Hep G2 Cells (PMID 24686252)
- CP 47497 results in decreased cell population proliferation, in Mouth, Epithelial Cells, Cell Line, Tumor (PMID 24686252)
- CP 47497 results in increased cellular response to DNA damage stimulus, in Hep G2 Cells (PMID 24686252)
- CP 47497 results in increased cellular response to DNA damage stimulus, in Mouth, Epithelial Cells, Cell Line, Tumor (PMID 24686252)
